tnnt3b (ZFIN:ZDB-GENE-030520-2)
Organism: Danio rerio
Type: Gene Ontology causal activity model

Annotated activities:
- tnnt3b acts causally upstream of or within myofibril assembly [mutant phenotype: PMID 21245197]
- tnnt3b acts causally upstream of or within sarcomere organization [genetic interaction: PMID 21245197]